Relations of Homo sapiens MIR4525 in Comparative Toxicogenomics Database, through Pathway Commons

MIR4525 is affected by Lactic Acid [PMID 30851411]; methylisothiazolinone [PMID 31629900].